YIL089W (SGD:S000001351)
GO-CAM causal activity model. Organism: Saccharomyces cerevisiae S288C.

Annotated activities:
- YIL089W has no recorded biological process [GO_REF:0000015]
- YIL089W has no recorded molecular function [GO_REF:0000015]
Other statements:
- YIL089W (located in endoplasmic reticulum) [PMID 21777356]
- YIL089W (located in fungal-type vacuole lumen) [PMID 21777356]
- YIL089W (located in fungal-type vacuole) [PMID 26928762]
- YIL089W (located in peroxisome) [PMID 26928762]